Bamb_2736 regulon
Burkholderia sp. 383, RegPrecise 3

Biological process: Sugar utilization
Regulator family: LacI
Regulator locus tag: Bcep18194_A6011
Regulog: Bamb_2736 - Burkholderia
Regulator type: Transcription factor
Regulation mode: repressor
Size: 4 genes in 2 operons
Method: comparative genomics reconstruction; positions are relative to the first gene's start codon

Regulated operons:
- SSF51658-COG4130-iolG. Site: ATTGGCGATTTTTCGTCAAC at -27 (score 6.3). Genes: SSF51658 (Bcep18194_A6012): Xylose isomerase-like, TIM barrel domain; COG4130 (Bcep18194_A6013): Putative inosose isomerase; iolG (Bcep18194_A6014): Predicted myo-inositol 2-dehydrogenase.
- Bamb_2736. Site: GTTGACGAAATTTCGCCATC at -77 (score 6.6). Genes: Bamb_2736 (Bcep18194_A6011): Predicted sugar utilization transcriptional regulator, LacI family.
